MNXR134662: reaction in the MetaNetX namespace

Reaction: 2-methylpropanoyl-CoA + 7 malonyl-CoA + 5 methylmalonyl-CoA = 12 CO2 + 6,8a-seco-6,8a-deoxy-5-oxoavermectin "1b" aglycone + 13 CoA
Not balanced or not checked.
Compounds:
- 2-methylpropanoyl-CoA (MNXM1104531; chebi:57338), C25H38N7O17P3S, charge -4, SMILES CC(C)C(=O)SCCNC(=O)CCNC(=O)[C@H](O)C(C)(C)COP(=O)([O-])OP(=O)([O-])OC[C@H]1O[C@@H](N2C=NC3=C2N=CN=C3N)[C@H](O)[C@@H]1OP(=O)([O-])[O-]
- malonyl-CoA (MNXM1106093; chebi:57384), C24H33N7O19P3S, charge -5, SMILES CC(C)(COP(=O)([O-])OP(=O)([O-])OC[C@H]1O[C@@H](N2C=NC3=C2N=CN=C3N)[C@H](O)[C@@H]1OP(=O)([O-])[O-])[C@@H](O)C(=O)NCCC(=O)NCCSC(=O)CC(=O)[O-]
- methylmalonyl-CoA (MNXM1107905; chebi:59916), C25H35N7O19P3S, charge -5, SMILES CC(C(=O)[O-])C(=O)SCCNC(=O)CCNC(=O)[C@H](O)C(C)(C)COP(=O)([O-])OP(=O)([O-])OC[C@H]1O[C@@H](N2C=NC3=C2N=CN=C3N)[C@H](O)[C@@H]1OP(=O)([O-])[O-]
- CO2 (MNXM13; chebi:16526), CO2, charge 0, SMILES O=C=O
- 6,8a-seco-6,8a-deoxy-5-oxoavermectin "1b" aglycone (MNXM6944; chebi:138850), C33H46O7, charge 0, SMILES CC1=C[C@H]2C(=O)O[C@H]3C[C@@H](C/C=C(\C)[C@@H](O)[C@@H](C)/C=C/C=C(\C)[C@]2(O)CC1=O)O[C@@]1(C=C[C@H](C)[C@@H](C(C)C)O1)C3
- CoA (MNXM727276; chebi:57287), C21H32N7O16P3S, charge -4, SMILES CC(C)(COP(=O)([O-])OP(=O)([O-])OC[C@H]1O[C@@H](N2C=NC3=C2N=CN=C3N)[C@H](O)[C@@H]1OP(=O)([O-])[O-])[C@@H](O)C(=O)NCCC(=O)NCCS

The same reaction in each source database:
- ModelSEED rxn04344: 7 Malonyl-CoA + Isobutyryl-CoA + 5 Methylmalonyl-CoA = 13 CoA + 12 CO2 + 6,8a-Seco-6,8a-deoxy-5-oxoavermectin ''1b'' aglycone
